Crb1 (MGI:MGI:2136343)
Organism: Mus musculus
Type: Gene Ontology causal activity model

Annotated activities:
- Crb1 acts causally upstream of or within membrane organization (occurs in photoreceptor cell; occurs in retina) [mutant phenotype: PMID 12915475]
- Crb1 acts causally upstream of or within eye photoreceptor cell development (occurs in retina; results in development of photoreceptor cell) [mutant phenotype: PMID 12915475]
- Crb1 acts causally upstream of or within plasma membrane organization (occurs in retina layer) [mutant phenotype: PMID 15316081]
- Crb1 acts causally upstream of or within eye photoreceptor cell development (results in development of photoreceptor cell) [mutant phenotype: PMID 21052544]
- Crb1 has protein binding; input Mpdz [physical interaction: PMID 15316081]
Other statements:
- Crb1 (located in microvillus (part of Mueller cell; part of retina)) [direct assay: PMID 16885194]
- Crb1 (located in plasma membrane) [direct assay: PMID 16885194]